Glycosphingolipid biosynthesis - lactoseries in Arabidopsis thaliana
Subsystem of OptFlux repository model AraGEM, a genome-scale metabolic model of Arabidopsis thaliana. It holds 2 reactions and 1 gene.

1. galactoside 2-alpha-L-fucosyltransferase / xyloglucan alpha-(1,2)-fucosyltransferase (FUT1) (FT1) (R06156_c), EC 2.4.1.69
   GDP-L-fucose + Lc4Cer <=> GDP + IV2Fuc-Lc4Cer  (cytosol)
   Genes: FT1 [AT2G03220]

2. galactoside 2-alpha-L-fucosyltransferase / xyloglucan alpha-(1,2)-fucosyltransferase (FUT1) (FT1) (R06170_c), EC 2.4.1.69
   GDP-L-fucose + G00038 => GDP + Type IB glycolipid  (cytosol)
   Genes: FT1 [AT2G03220]